Reaction: butyl propanoate + CoA = propanoyl-CoA + butan-1-ol
Mass and charge balanced.
Compounds:
- butyl propanoate (MNXM119966; chebi:89831), C7H14O2, charge 0, SMILES CCCCOC(=O)CC
- CoA (MNXM727276; chebi:57287), C21H32N7O16P3S, charge -4, SMILES CC(C)(COP(=O)([O-])OP(=O)([O-])OC[C@H]1O[C@@H](N2C=NC3=C2N=CN=C3N)[C@H](O)[C@@H]1OP(=O)([O-])[O-])[C@@H](O)C(=O)NCCC(=O)NCCS
- propanoyl-CoA (MNXM1364266; chebi:57392), C24H36N7O17P3S, charge -4, SMILES CCC(=O)SCCNC(=O)CCNC(=O)[C@H](O)C(C)(C)COP(=O)([O-])OP(=O)([O-])OC[C@H]1O[C@@H](N2C=NC3=C2N=CN=C3N)[C@H](O)[C@@H]1OP(=O)([O-])[O-]
- butan-1-ol (MNXM3230; chebi:28885), C4H10O, charge 0, SMILES CCCCO

The same reaction in each source database:
- MetaCyc: propanoyl-CoA + butan-1-ol => butyl propanoate + coenzyme A
- Rhea: butan-1-ol + propanoyl-CoA = butyl propanoate + CoA
- ModelSEED: Propionyl-CoA + n-Butanol = CoA + butyl propanoate

Names: alcohol O-acetyltransferase
EC numbers: 2.3.1.84 (alcohol O-acetyltransferase)
Source identifiers: MetaCyc RXN-18668, Rhea 64644, ModelSEED rxn44563
MetaNetX MNXR185795
